One subsystem of iCstr1116FB23 (BioModels MODEL2304270004), a genome-scale metabolic model of Corynebacterium striatum: 2 reactions and 3 genes.

1. Lysine decarboxylase, EC 4.1.1.18
   H+ + L-Lysine → 1,5-Diaminopentane + CO2  (default)
   Genes: I6I73_02765

2. Phenylalanine transaminase, EC 2.6.1.1, 2.6.1.5, 2.6.1.57, 2.6.1.9
   2-Oxoglutarate + L-Phenylalanine ⇌ L-Glutamate + Phenylpyruvate  (default)
   Genes: I6I73_09020 or I6I73_05035

Genes: I6I73_02765, I6I73_09020, I6I73_05035

Subsystem: Tropane, piperidine and pyridine alkaloid biosynthesis